# TAC1b regulon

Organism: Candida auris B8441
Source: YEASTRACT+
Targets: 76 genes: 0 with DNA binding evidence, 76 with expression evidence, 0 with both
Sign: positive means that the factor raises the gene's expression

RT-PCR - wt vs TF mutant (indirect evidence; PMID 33619054). Strain IV.3. Condition: YEPD, 37.C  for 2 to 3 h. Genes negatively regulated (1):
B9J08_004452

RT-qPCR - TF overexpression (indirect evidence; PMID 38206035). Strain JLY0094. Condition: Grown in YPD at 30°C to 1.5 x 10^7 cells/mL. Genes positively regulated (1):
CDR1

RT-qPCR - TF overexpression (indirect evidence; PMID 38206035). Strain JLY0094. Condition: Grown in YPD at 30°C to 1.5 x 10^7 cells/mL. Genes negatively regulated (1):
ERG11

RT-qPCR - TF overexpression (indirect evidence; PMID 39692503). Strain NCPF8985. Condition: Grown in YPD at 30°C to log-phase. Genes positively regulated (1):
CDR1

RNA-seq analysis - TF GOF vs WT (indirect evidence; PMID 40824653). Strain 1c. Condition: Cells grown overnight in YPD at 35°C; inoculated into 10 mL MOPS-buffered RPMI (2% glucose, pH 7.0) at OD600 0.08–0.12; incubated at 35°C in shaking incubator at 220 rpm for 6 h to mid-log phase. TF Tac1B contains an activation domain deletion (F862N866del). Genes positively regulated (20):
GPA2, BCY1, CIS2, PDE2, CCH1, VAN1, PGA52, MDR1, HGC1, PGA4, CAP1, CDR1, RTG3, UPC2, ERG25, ACE2, HSP104, SLY41, HSP78, HRR25

RNA-seq analysis - TF GOF vs WT (indirect evidence; PMID 40824653). Strain 1c. Condition: Cells grown overnight in YPD at 35°C; inoculated into 10 mL MOPS-buffered RPMI (2% glucose, pH 7.0) at OD600 0.08–0.12; incubated at 35°C in shaking incubator at 220 rpm for 6 h to mid-log phase. TF Tac1B contains the mutation A657V associated to Gain-of-Function. Genes positively regulated (27):
CIT1, MKC1, BCY1, ERG4, CIS2, PDE2, RPN4, ERG10, PGA52, MDR1, HSP60, HSP90, CAP1, RAD18, CDR1, RTG3, ERG25, HSP104, ACT1, SNQ2, NCP1, TPO3, HSP78, CNB1, PDE1,
RAD9, HRR25

RNA-seq analysis - TF GOF vs WT (indirect evidence; PMID 40824653). Strain 1c. Condition: Cells grown overnight in YPD at 35°C; inoculated into 10 mL MOPS-buffered RPMI (2% glucose, pH 7.0) at OD600 0.08–0.12; incubated at 35°C in shaking incubator at 220 rpm for 6 h to mid-log phase. TF Tac1B contains an activation domain deletion (F862N866del). Genes negatively regulated (9):
HMG1, SET2, ERG6, MET6, PEA2, BLM3, GDH2, FCY2, MRS7

RNA-seq analysis - TF GOF vs WT (indirect evidence; PMID 40824653). Strain 1c. Condition: Cells grown overnight in YPD at 35°C; inoculated into 10 mL MOPS-buffered RPMI (2% glucose, pH 7.0) at OD600 0.08–0.12; incubated at 35°C in shaking incubator at 220 rpm for 6 h to mid-log phase. TF Tac1B contains the mutation A640V associated to Gain-of-Function. Genes positively regulated (9):
PDE2, ERG3, PGA52, MDR1, HGC1, CDR1, UPC2, ERG25, HRR25

RT-qPCR - TF overexpression (indirect evidence; PMID 40824653). Strain Kw299. Condition: Grown in YPD at 30°C to mid-phase. Genes positively regulated (2):
MDR1, CDR1

RNA-seq analysis - TF GOF vs WT (indirect evidence; PMID 40824653). Strain 1c. Condition: Cells grown overnight in YPD at 35°C; inoculated into 10 mL MOPS-buffered RPMI (2% glucose, pH 7.0) at OD600 0.08–0.12; incubated at 35°C in shaking incubator at 220 rpm for 6 h to mid-log phase. TF Tac1B contains the mutation A640V associated to Gain-of-Function. Genes negatively regulated (6):
PMR1, GLC7, BLM3, GDH2, FCY2, MRS7

RNA-seq analysis - TF GOF vs WT (indirect evidence; PMID 40824653). Strain 1c. Condition: Cells grown overnight in YPD at 35°C; inoculated into 10 mL MOPS-buffered RPMI (2% glucose, pH 7.0) at OD600 0.08–0.12; incubated at 35°C in shaking incubator at 220 rpm for 6 h to mid-log phase. TF Tac1B contains the mutation A657V associated to Gain-of-Function. Genes negatively regulated (39):
TPK2, EFG1, MSN4, MEC1, HMG1, XOG1, RAS1, SET2, SWI1, PLB3, RAD53, RHO1, IRA2, WOR1, TPK1, HGC1, GCN5, FBA1, PGA4, SET1, CAS5, HSX11, DOT1, PGA26, MET6,
FLO8, GLC7, ACE2, RCA1, PEA2, PRP22, CYR1, SLY41, BLM3, GDH2, SOD6, FCY2, CRZ1, MAL31

Systematic name: B9J08_004820
